Target: POLR2J2
Organism: Homo sapiens
Identifier: Q9GZM3
Protein name: DNA-directed RNA polymerase II subunit RPB11-b1

Regulation collected from pathway and interaction resources:
1. Signalling regulators without a cited paper, each acts on POLR2J2: TGFBR1 [PhosphoPoint]
2. AR (Androgen receptor) regulates transcription of POLR2J2 [HTRIdb; PMID 20610535]

Intercellular roles and location: intracellular